Caption: Potential targets for dietary supplements to increase nitric oxide production in patients with PAD. Targets include NO donors that increase substrates in the nitrate–nitrite–NO pathway (red), enhancers of NO availability which act on the citrulline–arginine–NO pathway (green), endothelial NOS inducers (yellow) and antioxidants (blue).
Paper: Effect of Dietary Supplements Which Upregulate Nitric Oxide on Walking and Quality of Life in Patients with Peripheral Artery Disease: A Meta-Analysis. Shannon A. Wong, et al. Biomedicines. 2023 Jul;11(7):1859. PMC10376856, F1
Pathway figure: Effect of Dietary Supplements Which Upregulate Nitric Oxide on Walking and Quality of Life in Patients with Peripheral Artery Disease: A Meta-Analysis
